LPXN (leupaxin)
Signalling relations curated in SPIKE. Organism: Homo sapiens.

Interacts with: HOXA1 (IP) [PMID 16189514]; ZNF426 (IP) [PMID 16189514]; PHF21A (IP) [PMID 16189514]; IMP3 (IP) [PMID 16189514]; POM121 (IP) [PMID 16189514, 16713569]; LIMS1 (IP) [PMID 16189514]